Relations of Homo sapiens deoxycholate in HumanCyc, through Pathway Commons
The pairs below are inferred automatically from reactions and complexes. Any citations are for those, not for the pair itself.

deoxycholate is used to produce UDP(3-).
deoxycholate reacts with UDP-alpha-D-galactose(2-).